Organism: Homo sapiens
Source: CORUM
Purification: anti tag coimmunoprecipitation; mass spectrometry studies of complexes
Reference: PMID 12004135

Subunits (12):
- E2F6 (E2F transcription factor 6): Transcription factor E2F6
- EHMT1 (euchromatic histone lysine methyltransferase 1): Histone-lysine N-methyltransferase EHMT1
- EHMT2 (euchromatic histone lysine methyltransferase 2): Histone-lysine N-methyltransferase EHMT2
- GJB3 (gap junction protein beta 3): Gap junction beta-3 protein
- L3MBTL2 (L3MBTL histone methyl-lysine binding protein 2): Lethal(3)malignant brain tumor-like protein 2
- MAX (MYC associated transcriptional regulator X): Protein max
- MGA (MAX dimerization protein MGA): MAX gene-associated protein
- PCGF6 (polycomb group ring finger 6): Polycomb group RING finger protein 6
- RING1 (ring finger protein 1): E3 ubiquitin-protein ligase RING1
- RNF2 (ring finger protein 2): E3 ubiquitin-protein ligase RING2
- TFDP1 (transcription factor Dp-1): Transcription factor Dp-1
- YAF2 (YY1 associated factor 2): YY1-associated factor 2

Complex: E2F-6 complex
The E2F-6 complex occupies target promoters like E2F binding elements and contains chromatin modifiers such as histone methyltransferases. Data suggest that these chromatin modifiers contribute to silencing of E2F- and Myc-responsive genes in quiescent cells.
Synonyms: E2F6.com-1 complex
Functions: DNA binding; nucleus; negative regulation of DNA-templated transcription; histone H3K9 methyltransferase activity
